# methylamine:amicyanin oxidoreductase (deaminating)
KEGG reaction R00606

[Equation]
Methylamine + H2O + 2 Amicyanin <=> Formaldehyde + Ammonia + 2 Reduced amicyanin + 2 H+

[Compounds]
H2O (C00001, H2O)
Ammonia (C00014, NH3)
Formaldehyde (C00067, CH2O)
H+ (C00080, H)
Methylamine (C00218, CH5N)
Amicyanin (C19671)
Reduced amicyanin (C19672)

[Substrate-product pairs]
Formaldehyde / Methylamine (RC00189)

[Pathways]
Methane metabolism (map00680)
Metabolic pathways (map01100)
Microbial metabolism in diverse environments (map01120)

[Enzymes]
1.4.99.4 Transferred to (EC 1.4.9.1)

[Orthologs]
quinohemoprotein amine dehydrogenase (qhpA, K08685)
methylamine dehydrogenase light chain (mauA, K15228)
methylamine dehydrogenase heavy chain (mauB, K15229)

[Cross-references]
RHEA: 30210
